MNXR163793: reaction in the MetaNetX namespace

Reaction: squalene + 2 Ferrocytochrome b5 + O2 = 2 Ferricytochrome b5 + (S)-2,3-epoxysqualene + H2O
Not balanced or not checked.
EC numbers: 1.14.19.-

The same reaction in each source database:
- KEGG R12355: Squalene + 2 Ferrocytochrome b5 + Oxygen + 2 H+ <=> (S)-2,3-Epoxysqualene + 2 Ferricytochrome b5 + H2O
